Prmt2, protein arginine N-methyltransferase 2 (Mus musculus)

Lipid-related gene in the LIPID MAPS Proteome Database (LMP002573). Gene ID 15468. UniProt Q3UKX1.

Synonyms: AI504737; Hrmt1l1
Map Location: 10 C1 10 38.74 cM
GO function: protein-arginine omega-N asymmetric methyltransferase activity (IBA); transcription coactivator activity (IBA)
GO process: peptidyl-arginine methylation, to asymmetrical-dimethyl arginine (IBA); positive regulation of transcription, DNA-templated (IBA)
GO component: cytosol (IBA)
Domains: Protein arginine N-methyltransferase; S-adenosyl-L-methionine-dependent methyltransferase; SH3_domain